KCNQ2 mutation
KEGG variant 3785v1, Homo sapiens
Type: Loss of function
Gene: KCNQ2  potassium voltage-gated channel subfamily Q member 2

Variations:
* mutations; OmimVar: 602235

Networks:
* IgSF CAM signaling (nt06546)

Diseases:
* Early infantile epileptic encephalopathy (H00606)
* Benign familial neonatal seizure (H00806)

References:
* Biervert C et al. A potassium channel mutation in neonatal human epilepsy. Science 279:403-6 (1998) PMID:9430594
* Yang GM et al. Functional characterization and in vitro pharmacological rescue of KCNQ2 pore mutations associated with epileptic encephalopathy. Acta Pharmacol Sin 44:1589-1599 (2023) doi:10.1038/s41401-023-01073-y
